MNXR133206: feruloyl esterase

Reaction: (E)-4-coumaric acid methyl ester (MNXM1106863) + H2O (WATER) = 4-coumarate (MNXM1370020) + H(+) (MNXM1) + methanol (MNXM729799)
Mass and charge balanced.
Compounds:
- (E)-4-coumaric acid methyl ester (MNXM1106863; chebi:194094), C10H10O3, charge 0, SMILES COC(=O)/C=C/C1=CC=C(O)C=C1
- H2O (WATER; mnx:WATER), H2O, charge 0, SMILES [H]O[H]
- 4-coumarate (MNXM1370020; chebi:32373), C9H7O3, charge -1, SMILES O=C([O-])C=CC1=CC=C(O)C=C1
- H(+) (MNXM1; mnx:PROTON), H, charge 1, SMILES [H+]
- methanol (MNXM729799; chebi:17790), CH4O, charge 0, SMILES [H]OC([H])([H])[H]
EC numbers: 3.1.1.73 (feruloyl esterase)

The same reaction in each source database:
- SABIO-RK 7120: H2O + Methyl p-coumarate = Methanol + 4-Coumarate
